EC 4.1.1.39: ribulose-bisphosphate carboxylase (BRENDA) (part 2 of 12)
Reaction: 2 3-phospho-D-glycerate + 2 H+ = D-ribulose 1,5-bisphosphate + CO2 + H2O

Badger, M.R. Kinetic properties of ribulose 1,5-bisphosphate carboxylase/oxygenase from Anabaena variabilis (1980), Arch. Biochem. Biophys., 201, 247-254.
Organisms: Trichormus variabilis
Reaction and mechanism: 2 3-phospho-D-glycerate + 2 H+ = D-ribulose 1,5-bisphosphate + CO2 + H2O (D-ribulose 1,5-bisphosphate + CO2 = 2 3-phospho-D-glycerate, carboxylase reaction); 2 3-phospho-D-glycerate + 2 H+ = D-ribulose 1,5-bisphosphate + CO2 + H2O (D-Ribulose 1,5-bisphosphate + O2 = D-3-phosphoglycerate + 2-phosphoglycolate, oxygenase reaction)
Natural substrates and products: D-Ribulose 1,5-bisphosphate + CO2 -> ?
Substrates and products: D-Ribulose 1,5-bisphosphate + CO2 -> D-3-Phosphoglycerate; D-Ribulose 1,5-bisphosphate + O2 -> D-3-Phosphoglycerate + 2-phosphoglycolate
Inhibitors (-): O2 (inhibition of carboxylase)
KM: 0.021 mM for CO2; 1.08 mM for O2; 2.23 mM for CO2
Specific activity: 2-2.5 µmol/min/mg (carboxylase)
Localisation: cytoplasm
pH optimum: 7.8
pH range: 7-8.2
Temperature optimum: 25 °C
Temperature range: 15-40 °C
Storage: -20°C

Tomimatsu, Y. Macromolecular properties and subunit interactions of ribulose-1,5-bisphosphate carboxylase from alfalfa (1980), Biochim. Biophys. Acta, 622, 85-93.
Organisms: Medicago sativa
Protein: alfalfa
Reaction and mechanism: 2 3-phospho-D-glycerate + 2 H+ = D-ribulose 1,5-bisphosphate + CO2 + H2O (D-ribulose 1,5-bisphosphate + CO2 = 2 3-phospho-D-glycerate, carboxylase reaction)
Natural substrates and products: D-Ribulose 1,5-bisphosphate + CO2 -> ?
Substrates and products: D-Ribulose 1,5-bisphosphate + CO2 -> D-3-Phosphoglycerate
KM: 0.115 mM for D-ribulose 1,5-bisphosphate
Molecular weight: 479000 Da (light scattering); 560000 Da (sedimentation equilibrium cetrifugation)
Storage: -20°C, precipitate in (NH4)2SO4, 1 year

Harrison, D.; Rogers, L.J.; Smith, A.J. D-Ribulose 1,5-bisphosphate carboxylase of the nitrifying bacterium, Nitrobacter agilis (1979), FEMS Microbiol. Lett., 6, 47-51.
Organisms: Nitrobacter winogradskyi
Reaction and mechanism: 2 3-phospho-D-glycerate + 2 H+ = D-ribulose 1,5-bisphosphate + CO2 + H2O (D-ribulose 1,5-bisphosphate + CO2 = 2 3-phospho-D-glycerate, carboxylase reaction)
Natural substrates and products: D-Ribulose 1,5-bisphosphate + CO2 -> ?
Substrates and products: D-Ribulose 1,5-bisphosphate + CO2 -> D-3-Phosphoglycerate
Inhibitors (-): HCO3- (high concentrations)
KM: 0.3 mM for D-ribulose 1,5-bisphosphate
Specific activity: 0.7 µmol/min/mg (carboxylase)
Localisation: cytoplasm
Subunits: hexadecamer (L8S8, 8 * 54000 (L) + 8 * 12000 (S), SDS-PAGE)
Molecular weight: 12000 Da (L8S8, 8 * 54000 (L) + 8 * 12000 (S), SDS-PAGE); 54000 Da (L8S8, 8 * 54000 (L) + 8 * 12000 (S), SDS-PAGE); 471000 Da (sedimentation equilibrium centrifugation); 500000 Da (sedimentation velocity studies)
Storage: -20°C, several weeks

Codd, G.A.; Cook, C.M.; Stewart, W.D.P. Purification and subunit structure of D-ribulose 1,5-bisphosphate carboxylase from the cyanobacterium Aphanothece halophytica (1979), FEMS Microbiol. Lett., 6, 81-86.
Organisms: Aphanothece halophytica
Reaction and mechanism: 2 3-phospho-D-glycerate + 2 H+ = D-ribulose 1,5-bisphosphate + CO2 + H2O (D-ribulose 1,5-bisphosphate + CO2 = 2 3-phospho-D-glycerate, carboxylase reaction)
Natural substrates and products: D-Ribulose 1,5-bisphosphate + CO2 -> ?
Substrates and products: D-Ribulose 1,5-bisphosphate + CO2 -> D-3-Phosphoglycerate
Specific activity: 0.023 µmol/min/mg (carboxylase)
Subunits: tetramer (4 * 57000, SDS-PAGE)
Molecular weight: 57000 Da (4 * 57000, SDS-PAGE); 237000 Da (sedimentation equilibrium centrifugation)

Ford, T.W. Ribulose 1,5-bisphosphate carboxylase from the thermophilic, acidophilic alga, Cyanidium caldarium (Geitler). Purification, characterization and thermostability of the enzyme (1979), Biochim. Biophys. Acta, 569, 239-248.
Organisms: Cyanidium caldarium
Reaction and mechanism: 2 3-phospho-D-glycerate + 2 H+ = D-ribulose 1,5-bisphosphate + CO2 + H2O (D-ribulose 1,5-bisphosphate + CO2 = 2 3-phospho-D-glycerate, carboxylase reaction)
Natural substrates and products: D-Ribulose 1,5-bisphosphate + CO2 -> ?
Substrates and products: D-Ribulose 1,5-bisphosphate + CO2 -> D-3-Phosphoglycerate
Specific activity: 0.023 µmol/min/mg (carboxylase)
Localisation: cytoplasm
Subunits: x * 55000 + x * 14900, SDS-PAGE
Molecular weight: 14900 Da (x * 55000 + x * 14900, SDS-PAGE); 55000 Da (x * 55000 + x * 14900, SDS-PAGE)

Schloss, J.V.; Phares, E.F.; Long, M.V.; Norton, I.L.; Stringer, C.D.; Hartman, F.C. Isolation, characterization, and crystallization of ribulosebisphosphate carboxylase from autotrophically grown Rhodospirillum rubrum (1979), J. Bacteriol., 137, 490-501.
Organisms: Rhodospirillum rubrum
Reaction and mechanism: 2 3-phospho-D-glycerate + 2 H+ = D-ribulose 1,5-bisphosphate + CO2 + H2O (D-ribulose 1,5-bisphosphate + CO2 = 2 3-phospho-D-glycerate, carboxylase reaction)
Natural substrates and products: D-Ribulose 1,5-bisphosphate + CO2 -> ?
Substrates and products: D-Ribulose 1,5-bisphosphate + CO2 -> D-3-Phosphoglycerate; D-ribulose 1,5-bisphosphate + CO2 + H2O <=> 2 3-phospho-D-glycerate + 2 H+
KM: 0.034 mM for D-ribulose 1,5-bisphosphate; 1.4 mM for CO2; 60 mM for CO2 (CO2 in form of HCO3-)
Localisation: cytoplasm
Subunits: dimer (2 * 56000, SDS-PAGE)
Molecular weight: 56000 Da (2 * 56000, SDS-PAGE); 114000 Da (light scattering)

Bowien, B. D-Ribulose 1,5-bisphosphate carboxylase from Paracoccus denitrificans (1977), FEMS Microbiol. Lett., 2, 263-266.
Organisms: Paracoccus denitrificans
Reaction and mechanism: 2 3-phospho-D-glycerate + 2 H+ = D-ribulose 1,5-bisphosphate + CO2 + H2O (D-ribulose 1,5-bisphosphate + CO2 = 2 3-phospho-D-glycerate, carboxylase reaction)
Natural substrates and products: D-Ribulose 1,5-bisphosphate + CO2 -> ?
Substrates and products: D-Ribulose 1,5-bisphosphate + CO2 -> D-3-Phosphoglycerate
Inhibitors (-): 6-phosphogluconate
KM: 0.06 mM for CO2; 0.21 mM for D-ribulose 1,5-bisphosphate
Specific activity: 1.88 µmol/min/mg (carboxylase)
Localisation: cytoplasm
Subunits: hexadecamer (L8S8, 8 * 52000 (L) + 8 * 11500 (S), SDS-PAGE)
Molecular weight: 11500 Da (L8S8, 8 * 52000 (L) + 8 * 11500 (S), SDS-PAGE); 52000 Da (L8S8, 8 * 52000 (L) + 8 * 11500 (S), SDS-PAGE); 513000 Da (sedimentation equilibrium centrifugation)

Choe, H.W.; Georgalis, Y.; Saenger, W. Comparative studies of ribulose-1,5-bisphosphate carboxylase/oxygenase from Alcaligenes eutrophus H16 cells, in the active and CABP-inhibited forms (1989), J. Mol. Biol., 207, 621-623.
Organisms: Cupriavidus necator
Protein: basonym Alcaligenes eutrophus
Reaction and mechanism: 2 3-phospho-D-glycerate + 2 H+ = D-ribulose 1,5-bisphosphate + CO2 + H2O (mechanism); 2 3-phospho-D-glycerate + 2 H+ = D-ribulose 1,5-bisphosphate + CO2 + H2O (D-ribulose 1,5-bisphosphate + CO2 = 2 3-phospho-D-glycerate, carboxylase reaction)
Natural substrates and products: D-Ribulose 1,5-bisphosphate + CO2 -> ?
Substrates and products: D-Ribulose 1,5-bisphosphate + CO2 -> D-3-Phosphoglycerate
Inhibitors (-): 2-carboxy-D-arabinitol 1,5-bisphosphate

Bowien, B.; Mayer, F.; Codd, G.A.; Schlegel, H.G. Purification, some properties and quaternary structure of the D-ribulose 1,5-diphosphate carboxylase of Alcaligens eutrophus (1976), Arch. Microbiol., 110, 157-166.
Organisms: Cupriavidus necator
Protein: basonym Alcaligenes eutrophus
Reaction and mechanism: 2 3-phospho-D-glycerate + 2 H+ = D-ribulose 1,5-bisphosphate + CO2 + H2O (D-ribulose 1,5-bisphosphate + CO2 = 2 3-phospho-D-glycerate, carboxylase reaction)
Natural substrates and products: D-Ribulose 1,5-bisphosphate + CO2 -> ?
Substrates and products: D-Ribulose 1,5-bisphosphate + CO2 -> D-3-Phosphoglycerate
Inhibitors (-): O2 (inhibition of carboxylase)
KM: 0.066 mM for CO2; 0.59 mM for D-ribulose 1,5-bisphosphate
Specific activity: 1.56 µmol/min/mg (carboxylase)
Localisation: cytoplasm
Subunits: hexadecamer (L8S8, 8 * 52000 (L) + 8 * 13000 (S), SDS-PAGE, determination of quaternary structure by electron microscopy)
Molecular weight: 13000 Da (L8S8, 8 * 52000 (L) + 8 * 13000 (S), SDS-PAGE, determination of quaternary structure by electron microscopy); 52000 Da (L8S8, 8 * 52000 (L) + 8 * 13000 (S), SDS-PAGE, determination of quaternary structure by electron microscopy); 505000 Da (sucrose density gradient centrifugation, gel filtration)

Goldthwaite, J.; Bogorad, L. Ribulose-1,5-diphosphate carboxylase from leaf (1975), Methods Enzymol., 42C, 481-484.
Organisms: Citrus sinensis, Helianthus annuus, Helianthus maximus, Nicotiana tabacum, Oryza sativa, Petroselinum crispum, Solanum lycopersicum, Sorghum bicolor, Glycine max, Gossypium hirsutum, Medicago sativa, Solanum tuberosum, Spinacia oleracea, Zea mays
Protein: soybean [Glycine max]; cotton [Gossypium hirsutum]; alfalfa [Medicago sativa]; potato [Solanum tuberosum]; spinach [Spinacia oleracea]; corn [Zea mays]
Reaction and mechanism: 2 3-phospho-D-glycerate + 2 H+ = D-ribulose 1,5-bisphosphate + CO2 + H2O (D-ribulose 1,5-bisphosphate + CO2 = 2 3-phospho-D-glycerate, carboxylase reaction) [Spinacia oleracea, Zea mays, Solanum tuberosum, Nicotiana tabacum, Glycine max, Petroselinum crispum, Medicago sativa, Solanum lycopersicum, Sorghum bicolor, Helianthus annuus, Gossypium hirsutum, Oryza sativa, Citrus sinensis, Helianthus maximus]
Natural substrates and products: D-Ribulose 1,5-bisphosphate + CO2 -> ? [Spinacia oleracea, Zea mays, Solanum tuberosum, Nicotiana tabacum, Glycine max, Petroselinum crispum, Medicago sativa, Solanum lycopersicum, Sorghum bicolor, Helianthus annuus, Gossypium hirsutum, Oryza sativa, Citrus sinensis, Helianthus maximus]
Substrates and products: D-Ribulose 1,5-bisphosphate + CO2 -> D-3-Phosphoglycerate [Spinacia oleracea, Zea mays, Solanum tuberosum, Nicotiana tabacum, Glycine max, Petroselinum crispum, Medicago sativa, Solanum lycopersicum, Sorghum bicolor, Helianthus annuus, Gossypium hirsutum, Oryza sativa, Citrus sinensis, Helianthus maximus]
Source tissue: leaf [Spinacia oleracea, Zea mays, Solanum tuberosum, Nicotiana tabacum, Glycine max, Petroselinum crispum, Medicago sativa, Solanum lycopersicum, Sorghum bicolor, Helianthus annuus, Gossypium hirsutum, Oryza sativa, Citrus sinensis, Helianthus maximus]

Anderson, L.E. Ribulose-1,5-diphosphate carboxylase from Rhodospirillum rubrum (1975), Methods Enzymol., 42C, 457-461.
Organisms: Rhodospirillum rubrum
Reaction and mechanism: 2 3-phospho-D-glycerate + 2 H+ = D-ribulose 1,5-bisphosphate + CO2 + H2O (D-ribulose 1,5-bisphosphate + CO2 = 2 3-phospho-D-glycerate, carboxylase reaction)
Natural substrates and products: D-Ribulose 1,5-bisphosphate + CO2 -> ?
Substrates and products: D-Ribulose 1,5-bisphosphate + CO2 -> D-3-Phosphoglycerate
Metals and ions: Mg2+ (not required)
Inhibitors (-): citrate
KM: 0.083 mM for D-ribulose 1,5-bisphosphate; 65 mM for CO2
pH optimum: 8.1
Storage: 0°C, 5 mM 2-mercaptoethanol

McFadden, B.A.; Tabita, F.R.; Kuehn, G.D. Ribulose-diphosphate carboxylase from the hydrogen bacteria and Rhodospirillum rubrum (1975), Methods Enzymol., 42C, 461-472.
Organisms: Acidovorax facilis, Cupriavidus necator, Rhodospirillum rubrum
Reaction and mechanism: 2 3-phospho-D-glycerate + 2 H+ = D-ribulose 1,5-bisphosphate + CO2 + H2O (D-ribulose 1,5-bisphosphate + CO2 = 2 3-phospho-D-glycerate, carboxylase reaction) [Cupriavidus necator, Rhodospirillum rubrum, Acidovorax facilis]
Natural substrates and products: D-Ribulose 1,5-bisphosphate + CO2 -> ? [Cupriavidus necator, Rhodospirillum rubrum, Acidovorax facilis]
Substrates and products: D-Ribulose 1,5-bisphosphate + CO2 -> D-3-Phosphoglycerate [Cupriavidus necator, Rhodospirillum rubrum, Acidovorax facilis]
Metals and ions: Co2+ (activation) [Cupriavidus necator, Rhodospirillum rubrum, Acidovorax facilis]
kcat: 1.04 s-1 for CO2 [Acidovorax facilis]; 1.38 s-1 for CO2 [Cupriavidus necator]; 1.69 s-1 for CO2 [Rhodospirillum rubrum]
Subunits: dimer (2 * 56000, SDS-PAGE) [Rhodospirillum rubrum]
Molecular weight: 56000 Da (2 * 56000, SDS-PAGE) [Rhodospirillum rubrum]; 114000 Da (light scattering) [Rhodospirillum rubrum]; 515000 Da (sedimentation equilibrium centrifugation) [Cupriavidus necator]; 551000 Da (sedimentation equilibrium centrifugation) [Acidovorax facilis]

Siegel, M.I.; Lane, M.D. Ribulose-diphosphate carboxylase from spinach leaves (1975), Methods Enzymol., 42C, 472-489.
Organisms: Spinacia oleracea
Protein: spinach
Reaction and mechanism: 2 3-phospho-D-glycerate + 2 H+ = D-ribulose 1,5-bisphosphate + CO2 + H2O (D-ribulose 1,5-bisphosphate + CO2 = 2 3-phospho-D-glycerate, carboxylase reaction)
Natural substrates and products: D-Ribulose 1,5-bisphosphate + CO2 -> ?
Substrates and products: D-Ribulose 1,5-bisphosphate + CO2 -> D-3-Phosphoglycerate
Metals and ions: Cu2+ (activation); Mg2+ (activation)
Inhibitors (-): (NH4)2SO4; arsenite; CN-; Hg2+; p-chloromercuribenzoate
KM: 0.12 mM for D-ribulose 1,5-bisphosphate; 22 mM for CO2
Specific activity: 1.48 µmol/min/mg (carboxylase)
Source tissue: leaf
pH optimum: 7.9 (carboxylation); 9.4 (oxygenation)
Storage: -20°C, 6-12 months

Chapman, M.S.; Suh, S.W.; Curmi, P.M.; Cascio, D.; Smith, W.W Tertiary structure of plant RuBisCo: domains and their contacts (1988), Science, 241, 71-74.
Organisms: Nicotiana tabacum
Reaction and mechanism: 2 3-phospho-D-glycerate + 2 H+ = D-ribulose 1,5-bisphosphate + CO2 + H2O (D-ribulose 1,5-bisphosphate + CO2 = 2 3-phospho-D-glycerate, carboxylase reaction)
Natural substrates and products: D-Ribulose 1,5-bisphosphate + CO2 -> ?
Substrates and products: D-Ribulose 1,5-bisphosphate + CO2 -> D-3-Phosphoglycerate

Cook, C.M.; Lanaras, T.; Wood, A.P.; Codd, G.A.; Kelly, D.P. Kinetic properties of ribulose bisphosphate carboxylase/oxygenase from Thiobacillus thyasiris, the putative symbiont ot Thyasira flexuosa (Montagu), a bivalve mussel (1991), J. Gen. Microbiol., 137, 1491-1496.
Organisms: Thiomicrospira thyasirae
Reaction and mechanism: 2 3-phospho-D-glycerate + 2 H+ = D-ribulose 1,5-bisphosphate + CO2 + H2O (D-ribulose 1,5-bisphosphate + CO2 = 2 3-phospho-D-glycerate, carboxylase reaction); 2 3-phospho-D-glycerate + 2 H+ = D-ribulose 1,5-bisphosphate + CO2 + H2O (D-Ribulose 1,5-bisphosphate + O2 = D-3-phosphoglycerate + 2-phosphoglycolate, oxygenase reaction)
Natural substrates and products: D-Ribulose 1,5-bisphosphate + CO2 -> ?
Substrates and products: D-Ribulose 1,5-bisphosphate + CO2 -> D-3-Phosphoglycerate; D-Ribulose 1,5-bisphosphate + O2 -> D-3-Phosphoglycerate + 2-phosphoglycolate
Metals and ions: Ca2+ (5.4% of the activity with Mg2+); Co2+ (no activation); Cu2+ (no activation); Fe2+ (no activation); Mg2+; Mn2+ (12.8% of the activity with Mg2+); Zn2+, no activation; Ni2+ (no activation)
KM: 0.024 mM for D-ribulose 1,5-bisphosphate (carboxylation); 0.126 mM for CO2; 0.9 mM for O2
Specific activity: 0.85 µmol/min/mg (carboxylase)
pH optimum: 7.8
Temperature optimum: 55 °C
pH stability: 7-9
Thermal stability: 35 °C (stable at); 55 °C (rapid decline of activity above)

Viale, A.M.; Kobayashi, H.; Akazawa, T. Distinct properties of Escherichia coli products of plant-type ribulose-1,5-bisphosphate carboxylase/oxygenase directed by two sets of genes from the photosynthetic bacterium Chromatium vinosum (1990), J. Biol. Chem., 265, 18386-18392.
Organisms: Allochromatium vinosum
Reaction and mechanism: 2 3-phospho-D-glycerate + 2 H+ = D-ribulose 1,5-bisphosphate + CO2 + H2O (D-ribulose 1,5-bisphosphate + CO2 = 2 3-phospho-D-glycerate, carboxylase reaction)
Natural substrates and products: D-Ribulose 1,5-bisphosphate + CO2 -> ?
Substrates and products: D-Ribulose 1,5-bisphosphate + CO2 -> D-3-Phosphoglycerate
KM: 0.014 mM for D-ribulose 1,5-bisphosphate (mutants rbcL-rbcS, rbcA-rbcD); 0.022 mM for D-ribulose 1,5-bisphosphate (mutant rbcL-rbcS); 0.033 mM for CO2 (wild-type and mutant rbcA-rbcD); 0.072 mM for CO2 (mutant rbcL-rbcS)
Specific activity: 6.11 µmol/min/mg (expressed in Escherichia coli, plasmid pCKS1, carboxylase); 6.7 µmol/min/mg (expressed in Escherichia coli, plasmid pCV23, carboxylase)
Molecular weight: 530000 Da (non-denaturing gel filtration)
Cloning: expression in Escherichia coli

Heda, C.D.; Madigan, M.T. Purification and characterization of the thermostable ribulose-1,5-bisphosphate carboxylase/oxygenase from the thermophilic purple bacterium Chromatium tepidum (1989), Eur. J. Biochem., 184, 313-319.
Organisms: Thermochromatium tepidum
Reaction and mechanism: 2 3-phospho-D-glycerate + 2 H+ = D-ribulose 1,5-bisphosphate + CO2 + H2O (D-ribulose 1,5-bisphosphate + CO2 = 2 3-phospho-D-glycerate, carboxylase reaction); 2 3-phospho-D-glycerate + 2 H+ = D-ribulose 1,5-bisphosphate + CO2 + H2O (D-Ribulose 1,5-bisphosphate + O2 = D-3-phosphoglycerate + 2-phosphoglycolate, oxygenase reaction)
Natural substrates and products: D-Ribulose 1,5-bisphosphate + CO2 -> ?
Substrates and products: D-Ribulose 1,5-bisphosphate + CO2 -> D-3-Phosphoglycerate; D-Ribulose 1,5-bisphosphate + O2 -> D-3-Phosphoglycerate + 2-phosphoglycolate
Inhibitors (-): 6-phosphogluconate
Subunits: hexadecamer (L8S8, 8 * 52000 (L) + 8 * 16500 (S), SDS-PAGE)
Molecular weight: 16500 Da (L8S8, 8 * 52000 (L) + 8 * 16500 (S), SDS-PAGE); 52000 Da (L8S8, 8 * 52000 (L) + 8 * 16500 (S), SDS-PAGE); 500000 Da (gel filtration)
Temperature optimum: 50 °C (carboxylation)
Temperature range: 60 °C (up to)

Lee, B.; Read, B.A.; Tabita, F.R. Catalytic properties of recombinant octameric, hexadecameric, and heterologous cyanobacterial/bacterial ribulose-1,5-bisphosphate carboxylase/oxygenase (1991), Arch. Biochem. Biophys., 291, 263-269.
Organisms: Synechococcus elongatus PCC 7942 = FACHB-805
Reaction and mechanism: 2 3-phospho-D-glycerate + 2 H+ = D-ribulose 1,5-bisphosphate + CO2 + H2O (D-ribulose 1,5-bisphosphate + CO2 = 2 3-phospho-D-glycerate, carboxylase reaction)
Natural substrates and products: D-Ribulose 1,5-bisphosphate + CO2 -> ?
Substrates and products: D-Ribulose 1,5-bisphosphate + CO2 -> D-3-Phosphoglycerate
Inhibitors (-): 6-phosphogluconate
Cloning: expression of heterologuous enzymes of Anacystis nidulans, Alcaligenes eutrophus, Rhodobacter sphaeroides in Escherichia coli

Smrka, A.V.; Ramage, R.T.; Bohnert, H.J.; Jensen, R.G. Purification and characterization of large and small subunits of ribulose 1,5-bisphosphate carboxylase expressed separately in Escherichia coli (1991), Arch. Biochem. Biophys., 286, 6-13.
Organisms: Synechococcus sp.
Protein: PCC 6301
Reaction and mechanism: 2 3-phospho-D-glycerate + 2 H+ = D-ribulose 1,5-bisphosphate + CO2 + H2O (D-ribulose 1,5-bisphosphate + CO2 = 2 3-phospho-D-glycerate, carboxylase reaction)
Natural substrates and products: D-Ribulose 1,5-bisphosphate + CO2 -> ?
Substrates and products: D-Ribulose 1,5-bisphosphate + CO2 -> D-3-Phosphoglycerate
Cloning: expression in Escherichia coli

Yokota, A.; Tsujimoto, N. Characterization of ribulose-1,5-bisphosphate carboxylase/oxygenase carrying ribulose 1,5-bisphosphate at its regulatory sites and the mechanism of interaction of this form of the enzyme with ribulose-1,5-bisphosphate-carboxylase/oxygenase activase (1992), Eur. J. Biochem., 204, 901-909.
Organisms: Spinacia oleracea
Protein: spinach
Reaction and mechanism: 2 3-phospho-D-glycerate + 2 H+ = D-ribulose 1,5-bisphosphate + CO2 + H2O (D-ribulose 1,5-bisphosphate + CO2 = 2 3-phospho-D-glycerate, carboxylase reaction)
Natural substrates and products: D-Ribulose 1,5-bisphosphate + CO2 -> ?
Substrates and products: D-Ribulose 1,5-bisphosphate + CO2 -> D-3-Phosphoglycerate
Activators (+): Ribulose-1,5-bisphosphate carboxylase/oxygenase activase (characterization of binding to large subunit)
Source tissue: leaf
pH optimum: 7.8-8 (initial reaction phase); 8-8.2 (linear reaction phase)

Yen, A.; Haas, E.J.; Selbo, K.M.; Ross, C.R.; Spreitzer, R.J.; Stezowski, J.J. Preliminary X-ray crystallographic study of wild-type and mutant ribulose-1,5-bisphosphate carboxylase/oxygenase from Chlamydomonas reinhardtii (1998), Acta Crystallogr. Sect. D, 54, 668-670.
Organisms: Chlamydomonas reinhardtii
Reaction and mechanism: 2 3-phospho-D-glycerate + 2 H+ = D-ribulose 1,5-bisphosphate + CO2 + H2O (D-ribulose 1,5-bisphosphate + CO2 = 2 3-phospho-D-glycerate, carboxylase reaction)
Natural substrates and products: D-Ribulose 1,5-bisphosphate + CO2 -> ?
Substrates and products: D-Ribulose 1,5-bisphosphate + CO2 -> D-3-Phosphoglycerate

Wang, X.; Tabita, F.R. Reversible inactivation and characterization of purified inactivated form I ribulose 1,5-bisphosphate carboxylase/oxygenase of Rhodobacter sphaeroides (1992), J. Bacteriol., 174, 3593-3600.
Organisms: Cereibacter sphaeroides
Reaction and mechanism: 2 3-phospho-D-glycerate + 2 H+ = D-ribulose 1,5-bisphosphate + CO2 + H2O (D-ribulose 1,5-bisphosphate + CO2 = 2 3-phospho-D-glycerate, carboxylase reaction)
Natural substrates and products: D-Ribulose 1,5-bisphosphate + CO2 -> ?
Substrates and products: D-Ribulose 1,5-bisphosphate + CO2 -> D-3-Phosphoglycerate
Inhibitors (-): 2-oxoglutarate (added during growth of cells); pyruvate (added during growth of cells)

Chung, S.Y.; Yaguchi, T.; Nishihara, H.; Igarashi, Y.; Kodama, T. Purification of form L2 RubisCO from a marine obligatory autotrophic hydrogen-oxidizing bacterium, Hydrogenovibrio marinus strain MH-110 (1993), FEMS Microbiol. Lett., 109, 49-54.
Organisms: Hydrogenovibrio marinus
Reaction and mechanism: 2 3-phospho-D-glycerate + 2 H+ = D-ribulose 1,5-bisphosphate + CO2 + H2O (D-ribulose 1,5-bisphosphate + CO2 = 2 3-phospho-D-glycerate, carboxylase reaction)
Natural substrates and products: D-Ribulose 1,5-bisphosphate + CO2 -> ?
Substrates and products: D-Ribulose 1,5-bisphosphate + CO2 -> D-3-Phosphoglycerate
Subunits: dimer (2 * 55000, identical, SDS-PAGE, N-terminal amino acid sequence)
Molecular weight: 55000 Da (2 * 55000, identical, SDS-PAGE, N-terminal amino acid sequence); 110000 Da (gel filtration)

Hosur, M.V.; Sainis, J.K.; Kannan, K.K. Crystallization and x-ray analysis of a multienzyme complex containing RUBISCO and RuBP (1993), J. Mol. Biol., 234, 1274-1278.
Organisms: Spinacia oleracea
Protein: spinach
Reaction and mechanism: 2 3-phospho-D-glycerate + 2 H+ = D-ribulose 1,5-bisphosphate + CO2 + H2O (D-ribulose 1,5-bisphosphate + CO2 = 2 3-phospho-D-glycerate, carboxylase reaction)
Natural substrates and products: D-Ribulose 1,5-bisphosphate + CO2 -> ?
Substrates and products: D-Ribulose 1,5-bisphosphate + CO2 -> D-3-Phosphoglycerate
Crystal structure: crystal structure of an enzyme complex containing EC 4.1.1.39

Read, B.A.; Tabita, F.R. High substrate specificity factor ribulose bisphosphate carboxylase/oxygenase from eukaryotic marine algae and properties of recombinant cyanobacterial rubisco containing algal residue modifications (1994), Arch. Biochem. Biophys., 312, 210-218.
Organisms: Cryptomonas sp., Cylindrotheca fusiformis, Olisthodiscus luteus, Porphyridium purpureum, Cylindrotheca sp., Cylindrotheca sp. N1, Spinacia oleracea, Synechococcus sp.
Protein: N1 [Cylindrotheca sp., Cylindrotheca sp. N1]; spinach [Spinacia oleracea]; PCC 6301 [Synechococcus sp.]
Reaction and mechanism: 2 3-phospho-D-glycerate + 2 H+ = D-ribulose 1,5-bisphosphate + CO2 + H2O (D-ribulose 1,5-bisphosphate + CO2 = 2 3-phospho-D-glycerate, carboxylase reaction) [Spinacia oleracea, Synechococcus sp., Olisthodiscus luteus, Cryptomonas sp., Cylindrotheca fusiformis, Cylindrotheca sp., Porphyridium purpureum]; 2 3-phospho-D-glycerate + 2 H+ = D-ribulose 1,5-bisphosphate + CO2 + H2O (D-Ribulose 1,5-bisphosphate + O2 = D-3-phosphoglycerate + 2-phosphoglycolate, oxygenase reaction) [Spinacia oleracea, Synechococcus sp., Olisthodiscus luteus, Cylindrotheca fusiformis, Cylindrotheca sp.]
Natural substrates and products: D-Ribulose 1,5-bisphosphate + CO2 -> ? [Spinacia oleracea, Synechococcus sp., Olisthodiscus luteus, Cryptomonas sp., Cylindrotheca fusiformis, Cylindrotheca sp., Porphyridium purpureum, Cylindrotheca sp. N1]
Substrates and products: D-Ribulose 1,5-bisphosphate + CO2 -> D-3-Phosphoglycerate [Spinacia oleracea, Synechococcus sp., Olisthodiscus luteus, Cryptomonas sp., Cylindrotheca fusiformis, Cylindrotheca sp., Porphyridium purpureum, Cylindrotheca sp. N1]; D-Ribulose 1,5-bisphosphate + O2 -> D-3-Phosphoglycerate + 2-phosphoglycolate [Spinacia oleracea, Synechococcus sp., Olisthodiscus luteus, Cylindrotheca fusiformis, Cylindrotheca sp., Cylindrotheca sp. N1]
KM: 0.0037 mM for D-ribulose 1,5-bisphosphate (carboxylation) [Porphyridium purpureum]; 0.0078 mM for D-ribulose 1,5-bisphosphate (carboxylation) [Cylindrotheca fusiformis]; 0.0087 mM for D-ribulose 1,5-bisphosphate (carboxylation) [Cylindrotheca sp.]; 0.019 mM for D-ribulose 1,5-bisphosphate (carboxylation) [Synechococcus sp.]; 0.022 mM for CO2 [Porphyridium purpureum]; 0.023 mM for D-ribulose 1,5-bisphosphate (carboxylation) [Olisthodiscus luteus]; 0.031 mM for CO2 [Cylindrotheca sp.]; 0.036 mM for CO2 [Cylindrotheca fusiformis]; 0.059 mM for CO2 [Olisthodiscus luteus]; 0.167 mM for CO2 [Synechococcus sp.]; 0.529 mM for O2 [Synechococcus sp.]; 0.568 mM for O2 [Cylindrotheca fusiformis]; 0.692 mM for O2 [Olisthodiscus luteus]; 1.292 mM for O2 [Cylindrotheca sp.]; 1.574 mM for O2 [Porphyridium purpureum]
kcat: 0.78 s-1 for CO2 [Cylindrotheca sp.]; 0.83 s-1 for CO2 [Olisthodiscus luteus]; 1.59 s-1 for CO2 [Porphyridium purpureum]; 1.95 s-1 for CO2 [Cylindrotheca fusiformis]; 3.71 s-1 for CO2 [Synechococcus sp.]

Rajagopalan, R.; Altekar, W. Characterisation and purification of ribulose-bisphosphate carboxylase from heterotrophically grown halophilic archaebacterium Haloferax mediterranei (1994), Eur. J. Biochem., 221, 863-869.
Organisms: Haloferax mediterranei
Reaction and mechanism: 2 3-phospho-D-glycerate + 2 H+ = D-ribulose 1,5-bisphosphate + CO2 + H2O (D-ribulose 1,5-bisphosphate + CO2 = 2 3-phospho-D-glycerate, carboxylase reaction)
Natural substrates and products: D-Ribulose 1,5-bisphosphate + CO2 -> ?
Substrates and products: D-Ribulose 1,5-bisphosphate + CO2 -> D-3-Phosphoglycerate
Metals and ions: Cs+ (0.8 M KCl optimal, can be replaced by NaCl, CsCl, RbCl, NH4Cl, LiCl); K+ (0.8 M KCl optimal, can be replaced by NaCl, CsCl, RbCl, NH4Cl, LiCl); Li+ (0.8 M KCl optimal, can be replaced by NaCl, CsCl, RbCl, NH4Cl, LiCl); Na+ (0.8 M KCl optimal, can be replaced by NaCl, CsCl, RbCl, NH4Cl, LiCl); NH4+ (0.8 M KCl optimal, can be replaced by NaCl, CsCl, RbCl, NH4Cl, LiCl); Rb+ (0.8 M KCl optimal, can be replaced by NaCl, CsCl, RbCl, NH4Cl, LiCl)
Inhibitors (-): (NH4)2SO4; GSH; iodoacetamide
Specific activity: 0.052 µmol/min/mg (carboxylase)
Subunits: hexadecamer (L8S8, 8 * 56000 (L) + 8 * 14000 (S), SDS-PAGE)
Molecular weight: 14000 Da (L8S8, 8 * 56000 (L) + 8 * 14000 (S), SDS-PAGE); 56000 Da (L8S8, 8 * 56000 (L) + 8 * 14000 (S), SDS-PAGE); 500000 Da (sucrose density gradient centrifugation)
pH optimum: 7.8
Temperature optimum: 30 °C
Temperature range: 45 °C (diminished activity above)

Khan, M.A.; Dixit, A.; Upadhyaya, K.C. Purification and characterization of ribulose-1,5-bisphosphate carboxylase from triticale (1994), Indian J. Biochem. Biophys., 31, 121-126.
Organisms: Secale cereale x Triticum aestivum
Protein: Triticum turgidum x Secale cereale
Reaction and mechanism: 2 3-phospho-D-glycerate + 2 H+ = D-ribulose 1,5-bisphosphate + CO2 + H2O (D-ribulose 1,5-bisphosphate + CO2 = 2 3-phospho-D-glycerate, carboxylase reaction)
Natural substrates and products: D-Ribulose 1,5-bisphosphate + CO2 -> ?
Substrates and products: D-Ribulose 1,5-bisphosphate + CO2 -> D-3-Phosphoglycerate
Metals and ions: Mg2+ (12-20 mM required)
Inhibitors (-): (NH4)2SO4; EDTA; Fe2(SO4)3; FeSO4; ZnSO4
Source tissue: seedling
Subunits: hexadecamer (L8S8, 8 * 52000 (L) + 8 * 15500 (S), SDS-PAGE)
Molecular weight: 15500 Da (L8S8, 8 * 52000 (L) + 8 * 15500 (S), SDS-PAGE); 52000 Da (L8S8, 8 * 52000 (L) + 8 * 15500 (S), SDS-PAGE); 540000 Da (calculation from subunit stoichiometry)
pH optimum: 7.8-8
Temperature optimum: 35-40 °C

Bainbridge, G.; Madgwick, P.; Parmar, S.; Mitchell, R.; Paul, M.; Pitts, J.; Keys, A.J.; Parry, M.A.J. Engineering rubisco to change its catalytic properties (1995), J. Exp. Bot., 46, 1269-1276.
Organisms: Synechococcus elongatus PCC 7942 = FACHB-805
Reaction and mechanism: 2 3-phospho-D-glycerate + 2 H+ = D-ribulose 1,5-bisphosphate + CO2 + H2O (D-ribulose 1,5-bisphosphate + CO2 = 2 3-phospho-D-glycerate, carboxylase reaction)
Natural substrates and products: D-Ribulose 1,5-bisphosphate + CO2 -> ?
Substrates and products: D-Ribulose 1,5-bisphosphate + CO2 -> D-3-Phosphoglycerate

Stein, J.L.; Felbeck, H. Kinetic and physical properties of a recombinant RuBisCO from a chemoautotrophic endosymbiont (1993), Mol. Mar. Biol. Biotechnol., 2, 280-290.
Organisms: Alviniconcha hessleri
Reaction and mechanism: 2 3-phospho-D-glycerate + 2 H+ = D-ribulose 1,5-bisphosphate + CO2 + H2O (D-ribulose 1,5-bisphosphate + CO2 = 2 3-phospho-D-glycerate, carboxylase reaction)
Natural substrates and products: D-Ribulose 1,5-bisphosphate + CO2 -> ?
Substrates and products: D-Ribulose 1,5-bisphosphate + CO2 -> D-3-Phosphoglycerate
Specific activity: 2.88 µmol/min/mg (carboxylase)
Subunits: hexadecamer (L8S8, 8 * 52990 (L), + 8 * 16330 (S), SDS-PAGE)
Molecular weight: 16330 Da (L8S8, 8 * 52990 (L), + 8 * 16330 (S), SDS-PAGE); 52990 Da (L8S8, 8 * 52990 (L), + 8 * 16330 (S), SDS-PAGE); 55460 Da (calculation from size and stoichiometry of subunits)
Temperature optimum: 35 °C
Temperature range: 20-55 °C (less than 70% of maximal activity above and below)
Thermal stability: 50 °C (loss of activity above)
Cloning: expression in Escherichia coli

Hernandez, J.M.; Baker, S.H.; Lorbach, S.C.; Shively, J.M.; Tabita, F.R. Deduced amino acid sequence, functional expression, and unique enzymatic properties of the form I and form II ribulose bisphosphate carboxylase/oxygenase from the chemoautotrophic bacterium Thiobacillus denitrificans (1996), J. Bacteriol., 178, 347-356.
Organisms: Thiobacillus denitrificans
Reaction and mechanism: 2 3-phospho-D-glycerate + 2 H+ = D-ribulose 1,5-bisphosphate + CO2 + H2O (D-ribulose 1,5-bisphosphate + CO2 = 2 3-phospho-D-glycerate, carboxylase reaction)
Natural substrates and products: D-Ribulose 1,5-bisphosphate + CO2 -> ?
Substrates and products: D-Ribulose 1,5-bisphosphate + CO2 -> D-3-Phosphoglycerate
Inhibitors (-): Ribulose 1,5-bisphosphate (form I enzyme)
kcat: 1.9 s-1 for CO2 (enzyme form I); 3.5 s-1 for CO2 (enzyme form II)
Molecular weight: 360000 Da (enzyme form II, non-denaturing PAGE); 500000 Da (enzyme form I, non-denaturing gel electrophoresis)
Purification: form I, form II

Parry, M.A.J.; Andralojc, P.J.; Lowe, H.M.; Keys, A.J. The localisation of 2-carboxy-D-arabinitol 1-phosphate and inhibition of rubisco in leaves of Phaseolus vulgaris L. (1999), FEBS Lett., 444, 106-110.
Organisms: Phaseolus vulgaris
Reaction and mechanism: 2 3-phospho-D-glycerate + 2 H+ = D-ribulose 1,5-bisphosphate + CO2 + H2O (D-ribulose 1,5-bisphosphate + CO2 = 2 3-phospho-D-glycerate, carboxylase reaction)
Natural substrates and products: D-Ribulose 1,5-bisphosphate + CO2 -> ?
Substrates and products: D-Ribulose 1,5-bisphosphate + CO2 -> D-3-Phosphoglycerate
Inhibitors (-): 2-carboxy-D-arabinitol 1-phosphate
Source tissue: leaf

Kim, E.Y.; To, Y.T.; Kim, Y.M. Purification and some properties of ribulose 1,5-bisphosphate carboxylase/oxygenase from Acinetobacter sp. strain JC1 and Hydrogenophaga pseudoflava (1997), Mol. Cells, 7, 380-388.
Organisms: Acinetobacter sp., Acinetobacter sp. JCI, Hydrogenophaga pseudoflava
Reaction and mechanism: 2 3-phospho-D-glycerate + 2 H+ = D-ribulose 1,5-bisphosphate + CO2 + H2O (D-ribulose 1,5-bisphosphate + CO2 = 2 3-phospho-D-glycerate, carboxylase reaction) [Acinetobacter sp., Hydrogenophaga pseudoflava]
Natural substrates and products: D-Ribulose 1,5-bisphosphate + CO2 -> ? [Acinetobacter sp., Hydrogenophaga pseudoflava, Acinetobacter sp. JCI]
Substrates and products: D-Ribulose 1,5-bisphosphate + CO2 -> D-3-Phosphoglycerate [Acinetobacter sp., Hydrogenophaga pseudoflava, Acinetobacter sp. JCI]
KM: 0.0001 mM for D-ribulose 1,5-bisphosphate [Hydrogenophaga pseudoflava]; 0.0037 mM for D-ribulose 1,5-bisphosphate (carboxylation) [Acinetobacter sp.]; 0.016 mM for CO2 [Hydrogenophaga pseudoflava]; 0.037 mM for CO2 [Acinetobacter sp.]
Specific activity: 39.5 µmol/min/mg (carboxylase) [Acinetobacter sp.]; 304.3 µmol/min/mg (carboxylase) [Hydrogenophaga pseudoflava]
Subunits: hexadecamer (L8S8, 8 * 53500 (L) + 8 * 15000 (S), SDS-PAGE) [Acinetobacter sp.]; hexadecamer (L8S9, 8 * 51500 (L) + 8 * 14000 (S), SDS-PAGE) [Hydrogenophaga pseudoflava]
Molecular weight: 14000 Da (L8S9, 8 * 51500 (L) + 8 * 14000 (S), SDS-PAGE) [Hydrogenophaga pseudoflava]; 15000 Da (L8S8, 8 * 53500 (L) + 8 * 15000 (S), SDS-PAGE) [Acinetobacter sp.]; 51500 Da (L8S9, 8 * 51500 (L) + 8 * 14000 (S), SDS-PAGE) [Hydrogenophaga pseudoflava]; 53500 Da (L8S8, 8 * 53500 (L) + 8 * 15000 (S), SDS-PAGE) [Acinetobacter sp.]; 505000 Da (gel filtration) [Hydrogenophaga pseudoflava]; 520000 Da (gel filtration) [Acinetobacter sp.]